AT2G37760, aldo-keto reductase family 4 member C8 (Arabidopsis thaliana)

Lipid-related gene in the LIPID MAPS Proteome Database (LMP009809). Gene ID 818353. UniProt O80944.

Synonyms: T8P21.6
Alternate names: aldo-keto reductase family 4 member C8
EC Number: 1.1.1.-
Biophysicochemical Properties: Kinetic parameters: KM=4.4 uM for 9,10-phenanthrenequinone {ECO:0000269 PubMed:19616008}; KM=35 uM for isatin {ECO:0000269 PubMed:19616008}; KM=1.6 mM for glyoxal {ECO:0000269 PubMed:19616008}; KM=3.3 mM for methylglyoxal {ECO:0000269 PubMed:19616008}; KM=22.4 mM for glyceraldehyde {ECO:0000269 PubMed:19616008};
Function: Oxidoreductase acting on a broad range of substrates: reduces ketosteroids, aromatic aldehydes, ketones, sugars and other aliphatic aldehydes, and oxidizes hydroxysteroids. May function as detoxifiying enzyme by reducing a range of toxic aldehydes and ketones produced during stress. {ECO:0000269 PubMed:19616008}.
Induction: By drought, salt and cold stresses. {ECO:0000269 PubMed:19616008}.
Similarity: Belongs to the aldo/keto reductase family. {ECO:0000305}.
BioCyc pathways: methylglyoxal degradation III
GO function: aldo-keto reductase (NADP) activity (IDA); NADP+ binding (IDA); steroid dehydrogenase activity (IDA)
GO process: oxidation-reduction process (IDA); response to cadmium ion (IEP); response to cold (IEP); response to salt stress (IEP); response to toxic substance (IEA); response to water deprivation (IEP)
GO component: cytosol (IDA)
Domains: Aldo/keto reductase; Aldo/keto reductase subgroup; Aldo/keto reductase, conserved site; NADP-dependent oxidoreductase domain